Pathway figure: Erythropoietin in bone homeostasis—Implications for efficacious anemia therapy
Paper: Erythropoietin in bone homeostasis—Implications for efficacious anemia therapy. Katrina M. Lappin, et al. Stem Cells Transl Med. 2021 Jun;10(6):836-843. PMC8133338, F1
Possible Homo sapiens genes, matched automatically to the figure's text: EPO, CD19, MICE

Caption: The role of Epo‐Epor signaling in bone development and remodeling. A, Epor expression in osteoblasts is required for bone loss in EPO‐stimulated erythropoiesis. In addition to its cardinal effect of enhancing erythropoiesis, recombinant human erythropoietin (EPO) has nonerythroid effects that include a reduction of bone mass in patients undergoing treatment for anemia. Osteoblasts synthesize bone, express functional Epor, and also produce Epo. Suresh et al found that EPO directly stimulates osteoblasts to decrease bone mass. Transgenic mice (Tg) with osteoblastic‐specific deletion of Epor exhibit reduced bone. EPO administration (1200 U/kg) for 10 days reduced trabecular bone in control mice, but not in Tg mice. B, Epor expression in B cells contributes to osteoclastogenesis and bone remodeling. In common with osteoblasts, osteoclasts, preosteoclasts, and some B and Pro‐B cells express functional Epor. Deshet‐Unger et al present evidence for an alternative B cell‐derived osteoclastogenic pathway in which EPO treatment increased the osteoclastic factor RANKL, induced Pro‐B cell transdifferentiation to osteoclasts, and increased the number of B cell‐derived preosteoclasts. Mice with conditional knockdown in the B cell lineage displayed higher cortical and trabecular bone loss
